EC 4.1.1.11: aspartate 1-decarboxylase (BRENDA) (part 2 of 4)
Reaction: L-aspartate = beta-Alanine + CO2

Shen, Y.; Zhao, L.; Li, Y.; Zhang, L.; Shi, G. Synthesis of beta-alanine from L-aspartate using L-aspartate-alpha-decarboxylase from Corynebacterium glutamicum (2014), Biotechnol. Lett., 36, 1681-1686.
Organisms: Corynebacterium glutamicum, Corynebacterium glutamicum ATCC 13032
Protein: panD (Q9X4N0) (gene panD) [Corynebacterium glutamicum, Corynebacterium glutamicum ATCC 13032]
Natural substrates and products: L-aspartate -> beta-alanine + CO2 [Corynebacterium glutamicum, Corynebacterium glutamicum ATCC 13032]
Substrates and products: large-scale enzymatic production of beta-alanine from L-aspartate by pH-stat directed, fed-batch-feeding strategy, method development and evaluation, overview [Corynebacterium glutamicum, Corynebacterium glutamicum ATCC 13032]
Inhibitors (-): L-aspartate (substrate inhibition) [Corynebacterium glutamicum]
Specific activity: maximum conversion of 97.2% obtained with an initial 5 g L-aspartate/l and another three feedings of 0.5% w/v L-aspartate at 8 h intervals. The final beta-alanine concentration is 12.85 g/l after 36 h [Corynebacterium glutamicum]; 0.83 µmol/min/mg (crude recombinant enzyme, pH 6.0, 37°C) [Corynebacterium glutamicum]; 1.72 µmol/min/mg (purified recombinant enzyme, pH 6.0, 37°C) [Corynebacterium glutamicum]
pH optimum: 6 (recombinant enzyme) [Corynebacterium glutamicum]
pH range: 3-9 (activity range, profile overview) [Corynebacterium glutamicum]
Temperature optimum: 55 °C (recombinant enzyme) [Corynebacterium glutamicum]
Temperature range: 20-80 °C (activity range, profile overview) [Corynebacterium glutamicum]
pH stability: 4-7 (purified recombinant enzyme, highly stable at, the enzyme retains over 80% activity within this range after 12 h at 37°C) [Corynebacterium glutamicum]
Thermal stability: 16-37 °C (purified recombinant enzyme, highly stable at, the enzyme retains over 30% activity within this range after 12 h at pH 6.0, inactivation at 80°C and above) [Corynebacterium glutamicum]
Cloning: gene panD, recombinant expression in Escherichia coli strain BL21(DE3) [Corynebacterium glutamicum]
Purification: recombinant enzyme 2.1fold from Escherichia coli strain BL21(DE3) by anion exchange chromatography and gel filtration [Corynebacterium glutamicum]
Names used: ADC [Corynebacterium glutamicum]; L-Aspartate-alpha-decarboxylase [Corynebacterium glutamicum]

Liu, P.; Ding, H.; Christensen, B.M.; Li, J. Cysteine sulfinic acid decarboxylase activity of Aedes aegypti aspartate 1-decarboxylase: the structural basis of its substrate selectivity (2012), Insect Biochem. Mol. Biol., 42, 396-403.
Organisms: Aedes aegypti, Drosophila melanogaster
Natural substrates and products: L-aspartate -> beta-alanine + CO2 [Drosophila melanogaster, Aedes aegypti]
Substrates and products: the enzyme also shows cysteine sulfinic acid decarboxylase activity, EC 4.1.1.29, catalyzing the decarboxylation of cysteine sulfinic acid and cysteic acid [Drosophila melanogaster]; the enzyme also shows cysteine sulfinic acid decarboxylase activity, EC 4.1.1.29, catalyzing the decarboxylation of cysteine sulfinic acid and cysteic acid. Homology modeling of AeADC and substrate docking suggest that residue Q377, localized at the active site of AeADC, could better interact with aspartate through hydrogen bonding, which may play a role in aspartate selectivity [Aedes aegypti]
Cofactors: pyridoxal 5'-phosphate (tautomers of the internal aldimine between PLP and enzyme, overview) [Aedes aegypti]
KM: 2.04 mM for L-aspartate (pH 7.0, 25°C, wild-type enzyme) [Aedes aegypti]; 3.18 mM for L-aspartate (pH 7.0, 25°C, mutant Q377L) [Aedes aegypti]
kcat: 2.11 s-1 for L-aspartate (pH 7.0, 25°C, mutant Q377L) [Aedes aegypti]; 7.03 s-1 for L-aspartate (pH 7.0, 25°C, wild-type enzyme) [Aedes aegypti]
kcat/KM: 0.66 mM-1 s-1 for L-aspartate (pH 7.0, 25°C, mutant Q377L) [Aedes aegypti]; 3.44 mM-1 s-1 for L-aspartate (pH 7.0, 25°C, wild-type enzyme) [Aedes aegypti]
Function: homology modeling and substrate docking, evaluation of potential substrate interacting residues, overview [Aedes aegypti]
Variants: Q377L (site-directed mutagenesis, mutation at position 377 from glutamine to leucine in aspartate 1-decarboxylase diminishes its decarboxylation activity to aspartate with no major effect on its cysteine sulfinic acid decarboxylase activity) [Aedes aegypti]
pH optimum: 7 (assay at) [Drosophila melanogaster, Aedes aegypti]
Temperature optimum: 25 °C (assay at) [Drosophila melanogaster, Aedes aegypti]
Names used: ADC [Drosophila melanogaster, Aedes aegypti]; aspartate-alpha-decarboxylase [Drosophila melanogaster, Aedes aegypti]

Wang, Y.; Xu, H.; White, R.H. beta-Alanine biosynthesis in Methanocaldococcus jannaschii (2014), J. Bacteriol., 196, 2869-2875.
Organisms: Methanocaldococcus jannaschii, Methanocaldococcus jannaschii DSM 2661
Protein: mfnA (Q60358) [Methanocaldococcus jannaschii, Methanocaldococcus jannaschii DSM 2661]
Natural substrates and products: L-aspartate -> beta-alanine + CO2 (the product beta-alanine is required for the biosynthesis of coenzyme A) [Methanocaldococcus jannaschii, Methanocaldococcus jannaschii DSM 2661]
Substrates and products: L-aspartate -> beta-alanine + CO2 [Methanocaldococcus jannaschii, Methanocaldococcus jannaschii DSM 2661]
Cofactors: pyridoxal 5'-phosphate [Methanocaldococcus jannaschii]
KM: 0.8 mM for L-aspartate (pH 8.0, 70°C) [Methanocaldococcus jannaschii]
Specific activity: 0.09 µmol/min/mg (pH 8.0, 70°C, recombinant enzyme) [Methanocaldococcus jannaschii]
Function: physiological function (the MJ0050 gene complements the Escherichia coli panD deletion mutant cells, in which panD encoding aspartate decarboxylase in Escherichia coli has been knocked out, thus confirming the function of this gene in vivo) [Methanocaldococcus jannaschii]
pH optimum: 8 (assay at) [Methanocaldococcus jannaschii]
Temperature optimum: 70 °C (assay at) [Methanocaldococcus jannaschii]
Names used: MfnA [Methanocaldococcus jannaschii]; MJ0050 (locus name) [Methanocaldococcus jannaschii]; PLP-dependent L-aspartate decarboxylase [Methanocaldococcus jannaschii]

Stuecker, T.; Tucker, A.; Escalante-Semerena, J. PanM, an acetyl-coenzyme a sensor required for maturation of L-aspartate decarboxylase (PanD) (2012), mBio, 3, e00158-12.
Organisms: Salmonella enterica, Salmonella enterica DM10310
Protein: serovar Typhimurium LT2, gene panD [Salmonella enterica, Salmonella enterica DM10310]
Natural substrates and products: L-aspartate -> beta-alanine + CO2 [Salmonella enterica, Salmonella enterica DM10310]
Activators (+): no activation with the CoA-binding-deficient PanMG76L variant [Salmonella enterica]; PanM (Salmonella enterica PanM, formerly YhhK, a Gcn5-like N-acetyltransferase, is necessary for pro-PanD maturation, both in vitro and in vivo. PanM-dependent pro-PanD maturation does not involve an acetyl transfer event. CoA binding to PanM is needed for in vivo activity, disruption of CoA binding prevents PanM from interacting with PanD. PanM lacks acetyltransferase activity but functions instead as an acetyl-coenzyme A (CoA) sensor, overview) [Salmonella enterica]
Post-translational modification: proteolytic modification (PanD is a pyruvoyl enzyme that is synthesized by the cell as an inactive precursor, pro-PanD. Maturation of pro-PanD into PanD occurs via a self-cleavage event at residue Ser25, which forms the catalytic pyruvoyl moiety. Salmonella enterica PanM, a Gcn5-like N-acetyltransferase, is necessary for pro-PanD maturation, both in vitro and in vivo) [Salmonella enterica]
Names used: PanD [Salmonella enterica]

Nozaki, S.; Webb, M.E.; Niki, H. An activator for pyruvoyl-dependent l-aspartate alpha-decarboxylase is conserved in a small group of the gamma-proteobacteria including Escherichia coli (2012), MicrobiologyOpen, 1, 298-310.
Organisms: Escherichia coli, Escherichia coli MG1655
Protein: gene panD [Escherichia coli, Escherichia coli MG1655]
Natural substrates and products: L-aspartate -> beta-alanine + CO2 [Escherichia coli, Escherichia coli MG1655]
Cofactors: pyruvoyl cofactor (dependent on, the enzyme contains a covalently-bound pyruvoyl cofactor) [Escherichia coli]
Activators (+): PanZ (PanD is activated by the putative acetyltransferase YhhK, termed PanZ. Activation of PanD both in vivo and in vitro is PanZ-dependent. PanZ binds to PanD. Gene panZ is conserved only in Escherichia coli-related enterobacterial species including Shigella, Salmonella, Klebsiella and Yersinia) [Escherichia coli]
Function: evolution (the enzyme is a member of the small class of pyruvoyl-dependent enzymes, which contain a covalently-bound pyruvoyl cofactor) [Escherichia coli]; metabolism (the enzyme catalyzes the first step in the biosynthetic pathway of pantothenate and coenzyme A, overview) [Escherichia coli]; physiological function (regulation of PanD by PanZ allows these organisms to closely regulate production of beta-alanine and hence pantothenate in response to metabolic demand in host gut flora, where pantothenate is abundant) [Escherichia coli]
Post-translational modification: proteolytic modification (PanD is activated by the putative acetyltransferase YhhK, termed PanZ. Activation of PanD both in vivo and in vitro is PanZ-dependent. PanZ binds to PanD, cleavage of the recombinant FLAG-tag PanD by recombinant His-tagged PanZ) [Escherichia coli]
Variants: generation of diverse panD deletion mutant strains, overview [Escherichia coli]
Temperature optimum: 37 °C (assay at) [Escherichia coli]
Cloning: gene panD, phylogenetic tree, expression of nontagged enzyme in Escherichia coli panZ-deficient strain SN227, expression of His-tagged wild-type and mutant enzymes in Escherichia coli, expression of flag3-tagged enzyme from gene panD with the cat gene inserted between frt sites in Escherichia coli strain MG1655 [Escherichia coli]
Purification: recombinant nontagged enzyme in Escherichia coli panZ-deficient strain SN227 by ultrafiltration, ammonium sulfate fractionation, dialysis, and anionexchange chromatography, recombinant His-tagged wild-type and mutant enzymes and flag3-tagged enzyme from Escherichia coli strain MG1655 by affinity chromatography and dialysis [Escherichia coli]
Names used: PanD [Escherichia coli]; pyruvoyl-dependent l-aspartate alpha-decarboxylase [Escherichia coli]

Stuecker, T.N.; Hodge, K.M.; Escalante-Semerena, J.C. The missing link in coenzyme A biosynthesis: PanM (formerly YhhK), a yeast GCN5 acetyltransferase homologue triggers aspartate decarboxylase (PanD) maturation in Salmonella enterica (2012), Mol. Microbiol., 84, 608-619.
Organisms: Corynebacterium glutamicum, Salmonella enterica
Protein: gene panD [Corynebacterium glutamicum, Salmonella enterica]
Natural substrates and products: L-aspartate -> beta-alanine + CO2 [Corynebacterium glutamicum, Salmonella enterica]
Cofactors: pyruvoyl cofactor (the enzyme PanD is synthesized as pro-PanD, which undergoes an auto-proteolytic cleavage at residue Ser25 to yield the catalytic pyruvoyl moiety of the enzyme) [Corynebacterium glutamicum, Salmonella enterica]
Activators (+): the enzyme does not require activation by an endogenous PanM-like protein, incontrast to other species like Escherichia coli or Salmonella enterica [Corynebacterium glutamicum]; YhhK (or PanM, the protein interacts directly with PanD, such interactions accelerate pro-PanD maturation, analysis by yeast two hybrid system. One PanM monomer (14.5 kDa) interacts with one PanD tetramer (55.6 kDa)) [Salmonella enterica]
Function: the enzyme PanD is synthesized as pro-PanD, which undergoes an auto-proteolytic cleavage at residue Ser25 to yield the catalytic pyruvoyl moiety of the enzyme [Salmonella enterica]
Post-translational modification: proteolytic modification (the enzyme PanD is synthesized as pro-PanD, which undergoes an auto-proteolytic cleavage at residue Ser25 to yield the catalytic pyruvoyl moiety of the enzyme, interaction with YhhK, i.e. PanM, accelerates the maturation process) [Salmonella enterica]
Variants: the PanM-deficient Salmonella enterica strain JE13153 is inactive due to impaired activation of PanD [Salmonella enterica]
Subunits: tetramer [Salmonella enterica]
Molecular weight: 55600 Da [Salmonella enterica]
Cloning: gene panD, expression of Corynebacterium glutamicum panD in Salmonella enterica panM deficient strain JE13233 shows functional complementation, thus the Corynebacterium glutamicum enzyme does not required panM activation [Salmonella enterica]; gene panD, heterologous expression in panM-deficient Salmonella enterica strain JE13153, functional complementation in PanD activity [Corynebacterium glutamicum]
Purification: native enzyme from Salmonella enterica strain JE13153 lacking panM by anion exchange chromatography [Salmonella enterica]
Names used: aspartate decarboxylase [Corynebacterium glutamicum, Salmonella enterica]; L-Aspartate-alpha-decarboxylase [Corynebacterium glutamicum, Salmonella enterica]; PanD [Corynebacterium glutamicum, Salmonella enterica]

Sharma, R.; Kothapalli, R.; Van Dongen, A.M.; Swaminathan, K. Chemoinformatic identification of novel inhibitors against Mycobacterium tuberculosis L-aspartate alpha-decarboxylase (2012), PLoS ONE, 7, e33521.
Organisms: Mycobacterium tuberculosis
Protein: gene panD
Natural substrates and products: L-aspartate -> beta-alanine + CO2
Cofactors: pyruvoyl cofactor (dependent on)
Inhibitors (-): (2S,3R,4S,5S)-2,3,4,6-tetrahydroxy-5-mercaptohexanal (ZINC03871163); (2S,3S,4R,5R)tetrahydro-2H-pyran2,3,4,5-tetraol (ZINC03606295); (2S,3S,4R,5S)2,5bis(hydroxymethyl)tetrahydrofuran-2,3,4-triol (ZINC03830875); (2S,3S,4S,5R)-2(hydroxymethyl) tetrahydro-2H-pyran-2,3,4,5-tetraol (ZINC03830878); (S)-5-acetoxy-4-methylpentanoate (ZINC02036492); (S)-thiazolidin-3-ium-4-carboxylate (ZINC00967474); 1H-pyrazolo[3,4-d]pyrimidin-4(7H)-one (ZINC05177572); 3-amino-4-(propylamino)cyclobutane-1 2-dione (LIGAND10436); potential inhibitor molecule docking using the enzyme's crystal structure, overview
Function: evolution (L-aspartate alpha-decarboxylase belongs to a class of pyruvoyl dependent enzymes); metabolism (L-aspartate alpha-decarboxylase catalyzes the conversion of aspartate to beta-alanine in the pantothenate pathway, which is critical for the growth of Mycobacterium tuberculosis); the enzyme active site is formed by the interface of a dimer, with relatively small volume. This cleft can support only molecules of relatively small size
Application: drug development (the enzyme is a good drug target)
Names used: L-Aspartate alpha-decarboxylase; MtbADC

Sharma, R.; Florea, M.; Nau, W.M.; Swaminathan, K. Validation of drug-like inhibitors against Mycobacterium tuberculosis L-aspartate alpha-decarboxylase using nuclear magnetic resonance (1H NMR) (2012), PLoS ONE, 7, e45947.
Organisms: Mycobacterium tuberculosis
Protein: gene panD
Natural substrates and products: L-aspartate -> beta-alanine + CO2
Inhibitors (-): (2S,3R,4S,5S)-2,3,4,6-tetrahydroxy-5-mercaptohexanal (ZINC03871163); 2,4-dihydroxypyrimidine-5-carboxylate (ZINC00901606, moderate inhibition); D-tagatose (ZINC03830878, weak inhibition); D-Tartrate (ZINC00895296, strong inhibition); DL-threo-beta-hydroxyaspartate (strong inhibition); L-cysteic acid (strong inhibition); L-glutamate (strong inhibition); L-serine (weak inhibition); L-Tartrate (ZINC00895301, strong inhibition); no inhibition by D-serine, (4S)-1,3-thiazolidin-3-ium-4-carboxylate, alpha-D-arabinopyranose, and 1,2-dihydropyrazolo[3,4-d]pyrimidin-4-one; oxaloacetate (very strong inhibition); succinate (moderate inhibition)
Cloning: expression of His6tagged enzyme in Escherichia coli
Purification: recombinant His6-tagged enzyme from Escherichia coli by nickel affinity chromatography, gel filtration, and dialysis
Names used: L-Aspartate alpha-decarboxylase; MtbADC

Lee, E.; Kim, H.; Kim, D.; Kim, Y.; Nam, S.; Kim, B.; Jeon, S. Gene expression and characterization of thermostable glutamate decarboxylase from Pyrococcus furiosus (2013), Biotechnol. Bioprocess Eng., 18, 375-381 .
Organisms: Pyrococcus furiosus
Protein: mfnA (Q8U1P6)
Substrates and products: L-aspartate -> beta-alanine + CO2 (the enzyme also catalyzes the decarboxylation of L-glutamate with slightly lower efficiency. No activity with D-aspartate)
Cofactors: pyridoxal 5'-phosphate (the enzyme contains pyridoxal 5'-phosphate)
Metals and ions: CaCl2 (activity is dependent on various salts, such as CaCl2, NaCl, KCl, and NaBr, with an optimum concentration of 400 mM); KCl (activity is dependent on various salts, such as CaCl2, NaCl, KCl, and NaBr, with an optimum concentration of 400 mM); NaBr (activity is dependent on various salts, such as CaCl2, NaCl, KCl, and NaBr, with an optimum concentration of 400 mM); NaCl (activity is dependent on various salts, such as CaCl2, NaCl, KCl, and NaBr, with an optimum concentration of 400 mM)
KM: 2.16 mM for L-aspartate (pH 6.0, 75°C)
kcat: 2.83 s-1 for L-aspartate (pH 6.0, 75°C)
kcat/KM: 0.76 mM-1 s-1 for L-aspartate (pH 6.0, 75°C)
Subunits: monomer (1 * 410000, SDS-PAGE)
Molecular weight: 40000 Da (gel filtration); 41000 Da (SDS-PAGE)
pH optimum: 6
pH range: 4-7.5 (pH 4.0: about 40% of maximal activity, pH 7.5: about 45% of maximal activity)
Temperature optimum: 75 °C
Temperature range: 40-85 °C (40°C: about 50% of maximal activity, 85°C: about 50% of maximal activity)
Thermal stability: 90 °C (half-life: 60 min)
Cloning: expression in Escherichia coli (DE3)
Names used: PF1159

Gopal, P.; Tasneen, R.; Yee, M.; Lanoix, J.; Sarathy, J.; Rasic, G.; Li, L.; Dartois, V.; Nuermberger, E.; Dick, T. In vivo-selected pyrazinoic acid-resistant Mycobacterium tuberculosis strains harbor missense mutations in the aspartate decarboxylase PanD and the unfoldase ClpC1 (2017), ACS Infect. Dis., 3, 492-501 .
Organisms: Mycobacterium tuberculosis
Function: malfunction (an in vivo-selected pyrazinoic acid-resistant Mycobacterium tuberculosis strain harbors a missense mutation in the aspartate decarboxylase PanD. Mice infected with wild-type Mycobacterium tuberculosis are treated with pyrazinoic acid (POA), and POA-resistant colonies are confirmed for pyrazinamide (PZA) and POA resistance. Genome sequencing reveals that 82% and 18% of the strains contain missense mutations in panD and clpC1, respectively. POA/PZA resistance-conferring panD mutations are observed in POA-treated mice but not yet among clinical strains isolated from PZA-treated human patients)
Variants: A128E (naturally occuring mutation after treatment with pyrazinoic acid); A128S (naturally occuring mutation after treatment with pyrazinoic acid); C17R (naturally occuring mutation after treatment with pyrazinoic acid); D116Y (naturally occuring mutation after treatment with pyrazinoic acid); E130G (naturally occuring mutation after treatment with pyrazinoic acid); F107L (naturally occuring mutation after treatment with pyrazinoic acid); H21N (naturally occuring mutation after treatment with pyrazinoic acid); H21Q (naturally occuring mutation after treatment with pyrazinoic acid); I115V (naturally occuring mutation after treatment with pyrazinoic acid); L131P (naturally occuring mutation after treatment with pyrazinoic acid); L136P (naturally occuring mutation after treatment with pyrazinoic acid); L136R (naturally occuring mutation after treatment with pyrazinoic acid); M117I (naturally occuring mutation after treatment with pyrazinoic acid); M117V (naturally occuring mutation after treatment with pyrazinoic acid); construction of a panD mutant strain, the panD mutant grows as well as the wild-type in infected mice. Mice infected with wild-type Mycobacterium tuberculosis are treated with pyrazinoic acid (POA), and POA-resistant colonies are confirmed for pyrazinamide (PZA) and POA resistance. Genome sequencing reveals that 82% and 18% of the strains contain missense mutations in panD and clpC1, respectively. Location of amino acid sequence polymorphisms in PanD of POA-resistant Mycobacterium tuberculosis strains isolated from POA-treated mice; N127K (naturally occuring mutation after treatment with pyrazinoic acid); V138A (naturally occuring mutation after treatment with pyrazinoic acid); V138M (naturally occuring mutation after treatment with pyrazinoic acid)
Names used: aspartate decarboxylase; PanD

Pei, W.; Zhang, J.; Deng, S.; Tigu, F.; Li, Y.; Li, Q.; Cai, Z.; Li, Y. Molecular engineering of L-aspartate-alpha-decarboxylase for improved activity and catalytic stability (2017), Appl. Microbiol. Biotechnol., 101, 6015-6021 .
Organisms: Bacillus subtilis, Bacillus subtilis 168, Corynebacterium glutamicum, Corynebacterium glutamicum ATCC 13032 / DSM 20300 / JCM 1318 / LMG 3730 / NCIMB 10025, Escherichia coli, Escherichia coli K-12 / DH5alpha
Protein: panD (P52999) [Bacillus subtilis, Bacillus subtilis 168]; panD (Q9X4N0) [Corynebacterium glutamicum, Corynebacterium glutamicum ATCC 13032 / DSM 20300 / JCM 1318 / LMG 3730 / NCIMB 10025]; panD (P0A790) [Escherichia coli, Escherichia coli K-12 / DH5alpha]
Natural substrates and products: L-aspartate -> beta-alanine + CO2 [Corynebacterium glutamicum, Escherichia coli, Bacillus subtilis, Bacillus subtilis 168, Corynebacterium glutamicum ATCC 13032 / DSM 20300 / JCM 1318 / LMG 3730 / NCIMB 10025, Escherichia coli K-12 / DH5alpha]
Substrates and products: fluorometric method for beta-alanine determination, development of a high-throughput screening method for beta-alanine detection [Corynebacterium glutamicum, Escherichia coli, Bacillus subtilis, Bacillus subtilis 168, Corynebacterium glutamicum ATCC 13032 / DSM 20300 / JCM 1318 / LMG 3730 / NCIMB 10025, Escherichia coli K-12 / DH5alpha]
Cofactors: the enzyme requires PanZ, an activator involved in the cleavage of ADCE [Escherichia coli]
Inhibitors (-): enzyme ADC is also subject to mechanism-based inactivation, which has been reported for many other pyruvoyl-dependent. Mechanism-based inactivation only occurs during catalysis [Bacillus subtilis, Corynebacterium glutamicum]
KM: Michaelis-Menten kinetics [Corynebacterium glutamicum, Escherichia coli, Bacillus subtilis]; 1.63 mM for L-aspartate (pH 7.0, 37°C, recombinant mutant I188M) [Bacillus subtilis]; 1.66 mM for L-aspartate (pH 7.0, 37°C, recombinant mutant L127X) [Bacillus subtilis]; 2.02 mM for L-aspartate (pH 7.0, 37°C, recombinant wild-type enzyme) [Bacillus subtilis]
kcat: 5.28 s-1 for L-aspartate (pH 7.0, 37°C, recombinant mutant L127X) [Bacillus subtilis]; 6.26 s-1 for L-aspartate (pH 7.0, 37°C, recombinant wild-type enzyme) [Bacillus subtilis]; 6.6 s-1 for L-aspartate (pH 7.0, 37°C, recombinant mutant I188M) [Bacillus subtilis]
kcat/KM: 3.1 mM-1 s-1 for L-aspartate (pH 7.0, 37°C, recombinant wild-type enzyme) [Bacillus subtilis]; 3.18 mM-1 s-1 for L-aspartate (pH 7.0, 37°C, recombinant mutant L127X) [Bacillus subtilis]; 4.05 mM-1 s-1 for L-aspartate (pH 7.0, 37°C, recombinant mutant I188M) [Bacillus subtilis]
Post-translational modification: proteolytic modification (the ADC protein is initially translated as an inactive Pi-protein (14 kDa) and then proteolytically cleaved at the Gly24-Ser25 site to generate the active species comprising the pyruvoyl-containing alpha-subunit (11 kDa) and a smaller beta-subunit (3 kDa). The enzyme requires PanZ as an activator involved in the cleavage of ADCE. The recombinant ADC protein expressed from Escherichia coli strain BL21(DE3) is mainly in its inactive uncleaved form, possibly because of insufficience of panZ, an activator involved in the cleavage of ADCE) [Escherichia coli]; proteolytic modification (the ADC protein is initially translated as an inactive Pi-protein and then proteolytically cleaved at a site to generate the active species comprising the pyruvoyl-containing alpha-subunit and a smaller beta-subunit. The cleavage of the recombinant ADC protein from Bacillus subtilis after expression in Escherichia coli is almost complete) [Bacillus subtilis]; proteolytic modification (the ADC protein is initially translated as an inactive Pi-protein and then proteolytically cleaved at a site to generate the active species comprising the pyruvoyl-containing alpha-subunit and a smaller beta-subunit. The cleavage of the recombinant ADC protein from Corynebacterium glutamicum after expression in Escherichia coli is almost complete) [Corynebacterium glutamicum]
Variants: I188M (site-directed mutagenesis, the mutant shows increased thermostability compared to the wild-type) [Bacillus subtilis]; mutation of nucleotide L127 increases the enzyme's thermostability compared to the wild-type, while mutation of nuclotide V68 does not significantly affect the thermostability [Bacillus subtilis]
pH optimum: 7 (assay at) [Corynebacterium glutamicum, Escherichia coli, Bacillus subtilis]
Temperature optimum: 37 °C (assay at) [Corynebacterium glutamicum, Escherichia coli]; 37 °C (recombinant enzyme) [Bacillus subtilis]
Temperature range: 37-65 °C (90% of maximal activity at 37°C, 80% at 50°C, and 40% at 65°C) [Corynebacterium glutamicum]; 37-65 °C (maximal activity at 37°C, 95% of maximal activity at 50°C, 80% at 60°C, and 70% at 65°C) [Bacillus subtilis]
Thermal stability: 37 °C (purified recombinant enzyme, pH 7.0, about 30% activity remaining after 4 h) [Bacillus subtilis]; 37 °C (purified recombinant enzyme, pH 7.0, about 50% activity remaining after 4 h) [Corynebacterium glutamicum]; 50 °C (purified recombinant enzyme, pH 7.0, about 20% activity remaining after 2.5 h) [Corynebacterium glutamicum]; 50 °C (purified recombinant enzyme, pH 7.0, below 10% activity remaining after 2.5 h) [Bacillus subtilis]; 60 °C (purified recombinant enzyme, pH 7.0, below 10% activity remaining after 1 h) [Corynebacterium glutamicum]; 60 °C (purified recombinant enzyme, pH 7.0, inactivation after 1 h) [Bacillus subtilis]
Cloning: gene panD, recombinant expression of N-terminally His6-tagged enzyme in Escherichia coli strain BL21(DE3), the recombinant ADC protein is mainly in its inactive uncleaved form, possibly because of insufficience of panZ, an activator involved in the cleavage of ADCE [Escherichia coli]; gene panD, recombinant expression of N-terminally His6-tagged enzyme in Escherichia coli strain BL21(DE3). The cleavage of the recombinant ADC protein from Bacillus subtilis after expression in Escherichia coli is almost complete [Bacillus subtilis]; gene panD, recombinant expression of N-terminally His6-tagged enzyme in Escherichia coli strain BL21(DE3). The cleavage of the recombinant ADC protein from Corynebacteriums glutamicum after expression in Escherichia coli is almost complete [Corynebacterium glutamicum]
Purification: recombinant His6-tagged enzyme from Escherichia coli strain BL21(DE3) by nickel affinity chromatography to over 90% purity [Corynebacterium glutamicum, Escherichia coli, Bacillus subtilis]
Names used: ADC [Corynebacterium glutamicum, Escherichia coli, Bacillus subtilis]; ADCBs [Bacillus subtilis]; ADCCg [Corynebacterium glutamicum]; ADCE [Escherichia coli]; L-Aspartate-alpha-decarboxylase [Corynebacterium glutamicum, Escherichia coli, Bacillus subtilis]

Arnott, Z.L.P.; Nozaki, S.; Monteiro, D.C.F.; Morgan, H.E.; Pearson, A.R.; Niki, H.; Webb, M.E. The mechanism of regulation of pantothenate biosynthesis by the PanD-PanZ-AcCoA complex reveals an additional mode of action for the antimetabolite N-pentyl pantothenamide (N5-Pan) (2017), Biochemistry, 56, 4931-4939 .
Organisms: Escherichia coli
Natural substrates and products: L-aspartate -> beta-alanine + CO2
Cofactors: pyruvoyl cofactor
Activators (+): PanZ (the Escherichia coli enzyme requires the regulatroy factor PanZ for proteolytic cleavage of the zymogen to form the mature enzyme, the PanZ mutant N45A is unable to complement a panZ deletion strain. Complex formation of the site-directed mutants PanZ(R73A) and PanD(K119A) leads to a complex that still complements the beta-alanine auxotrophy of the DELTApanZ and DELTApanD strains, indicating that catalytically active PanD is formed, but no growth inhibition is observed as a result of PanZ overexpression)
Inhibitors (-): acetyl-CoA (CoA-dependent interaction of PanZ and PanD. Growth inhibition is due to the CoA-dependent PanD-PanZ interaction and the inhibition occurs at native concentrations of PanD and PanZ in the cell. The production of beta-alanine is feedback-regulated by the PanZ-AcCoA complex); pentyl pantothenamide (high-potency growth inhibition by pentyl pantothenamide is dependent upon the PanD-PanZ interaction. Substitution of the Escherichia coli panD for the noninteracting Bacillus panD leads to resistance against the inhibitor)
Function: malfunction (both regulatory protein PanZ overexpression-linked beta-alanine auxotrophy and pentyl pantothenamide toxicity are due to formation of the PanDZ complex between enzyme PanD and effector protein PanZ. Formation of such a complex between activated aspartate decarboxylase (PanD) and PanZ leads to sequestration of the pyruvoyl cofactor as a ketone hydrate and demonstrates that both PanZ overexpression-linked beta-alanine auxotrophy and pentyl pantothenamide toxicity are due to formation of this complex. Substitution of the Escherichia coli panD for the noninteracting Bacillus panD suppresses the phenotype); metabolism (enzyme PanD is responsible for the production of beta-alanine in the pantothenate biosynthesis pathway. The production of beta-alanine is feedback-regulated by the PanZ-AcCoA complex); PanD-PanZ complex three-dimensional structure analysis, overview; physiological function (the PanDZ complex regulates the pantothenate biosynthetic pathway in a cellular context in Escherichia coli by limiting the supply of beta-alanine in response to coenzyme A concentration. Formation of such a complex between activated aspartate decarboxylase (PanD) and regulatory protein PanZ leads to sequestration of the pyruvoyl cofactor as a ketone hydrate. Regulation of PanD is due to CoA-dependent interaction of PanZ and PanD)
Post-translational modification: the Escherichia coli enzyme requires the regulatroy factor PanZ for proteolytic cleavage of the zymogen to form the mature enzyme
Variants: K115A (site-directed mutagenesis, the mutation is introduced in vitro by overlap extension PCR); K119A (site-directed mutagenesis, the mutation is introduced in vitro by overlap extension PCR. Complex formation of the site-directed mutants PanZ(R73A) and PanD(K119A) leads to a complex that still complements the beta-alanine auxotrophy of the DELTApanZ and DELTApanD strains, indicating that catalytically active PanD is formed, but no growth inhibition is observed as a result of PanZ overexpression); K14A (site-directed mutagenesis, the mutation is introduced in vitro by overlap extension PCR); K53A (site-directed mutagenesis, the mutation is introduced in vitro by overlap extension PCR)
Crystal structure: co-crystallization of fully activated PanD and PanZ in complex, in a 10:11 PanD:PanZ ratio (protomer to monomer), hanging drop vapor diffusion method, mixing of 0.003 ml of 9 mg/ml protein in 50 mM Tris, 100 mM NaCl, and 0.1 mM DTT, pH 7.5, with 00.001 ml of reservoir solution containing 200 mM KSCN, 100 mM Bis-Tris propane, pH 6.5, and 20% w/v PEG 3350 at 18°C, X-ray diffraction structure determination and analysis at 1.16 A resolution. The same structure is observed using both room-temperature and cryo-cooled crystals, indicating that the hydrate is formed from the pyruvoyl cofactor and is not an intermediate in the activation reaction. This state is stabilized by a hydrogen bond to the amide of Gly24, which is held in place by interactions with PanZ
Cloning: gene panD, recombinant overexpression of wild-type and mutant enzymes in Escherichia coli strain C41(DE3), subcloning in Escherichia coli strain MG1655. Overexpression-linked growth inhibition is dependent upon CoA-dependent interaction of PanZ with PanD
Purification: recombinant wild-type and mutant enzymes from Escherichia coli strain C41(DE3) by sequential immobilized metal affinity chromatography and gel filtration
Application: drug development (the PanDZ complex is a target for antibiotic development)
Names used: ADC; PanD